divamide B biosynthetic gene cluster from Prochloron didemni (MIBiG BGC0001577)

Organism: Prochloron didemni (NCBI taxon 1216)
Biosynthetic class: ribosomal, RiPP (RiPP type Lanthipeptide; peptidases ARD09203; precursor peptide ARD09202.1, core ECASTCSFGIVTIVCDGTTK)
Locus: KY115609.1
Annotation: completeness unknown, quality questionable, entry retired (validation failed).

Compounds
divamide B: C79H128N21O29S3+, 1930.8343 Da; class Macrocyclic; SMILES CC[C@H](C)[C@H]1C(=O)N[C@H]2CS[C@H]([C@@H]3C(=O)N[C@H]4CS[C@H]([C@H](C(=O)N[C@H](C(=O)N1)C)NC(=O)[C@@H](NC(=O)[C@@H]5CCCN5C(=O)CNC(=O)[C@@H](NC(=O)[C@H](CNCCCC[C@H](NC(=O)[C@@H]([C@@H](SC[C@@H](C(=O)N[C@H](C(=O)N[C@H](C(=O)N3)CO)C)NC(=O)[C@H](CCC(=O)O)[N+](C)(C)C)C)NC(=O)[C@@H](NC(=O)CNC(=O)[C@@H](NC2=O)[C@H](C(=O)O)O)[C@@H](C)O)C(=O)O)NC4=O)CO)[C@@H](C)CC)C)C; bioactivity: antiviral; structure evidence: NMR [doi:10.1038/nchembio.2537]; database ids pubchem:131801638, npatlas:NPA028415

Genes, in cluster order
DivMT (ARD09214.1; 201 aa, - strand): N-terminal methyltransferase
divY (ARD09213.1; 95 aa, - strand): DivY
ARD09212.1 (200 aa, - strand): Asp B-hydroxylase
ARD09211.1 (37 aa, - strand): class II lanthionine synthetase
divA (ARD09210.1; 91 aa, - strand): DivA
ARD09210.1 (DivA): precursor peptide of divamide B
ARD09203: protease
ARD09202.1: precursor

References: PMID 29291350, doi:10.1038/nchembio.2537